MNXR172220: penicillopepsin

Reaction: N-Acetyl-Ala-Lys + p-Nitrophenylalanyl-Ala-Ala-amide = N-Acetyl-Ala-Lys-p-nitrophenylalanyl-Ala-Ala-amide + H2O
Not balanced or not checked.
EC numbers: 3.4.23.20 (penicillopepsin)

The same reaction in each source database:
- SABIO-RK 14334: H2O + N-Acetyl-Ala-Lys-p-nitrophenylalanyl-Ala-Ala-amide = N-Acetyl-Ala-Lys + p-Nitrophenylalanyl-Ala-Ala-amide
